A KEGG ortholog group

Pathways
* Proteasome (map03050)

Functional classification
* KEGG Orthology (KO) > Brite Hierarchies > Protein families: genetic information processing > Proteasome
* Proteasome > Eukaryotic proteasome > Regulatory particles > PA200

The ortholog described above: proteasome activator subunit 4
KEGG ortholog K06699
Symbol: PSME4

Genes in model organisms
* Homo sapiens (human): PSME4
* Mus musculus (house mouse): Psme4
* Caenorhabditis elegans (nematode): C14C10.5, T28B8.3, T28B8.4
* Saccharomyces cerevisiae (budding yeast): BLM10
* Arabidopsis thaliana (thale cress): PA200
* Rattus norvegicus (rat): Psme4
* Danio rerio (zebrafish): psme4b, psme4a
* Oryza sativa japonica (Japanese rice): 4340828

Cross-references
* GO: 0008538

References
* Sadre-Bazzaz K et al. Structure of a Blm10 complex reveals common mechanisms for proteasome binding and gate opening. Mol Cell 37:728-35 (2010) doi:10.1016/j.molcel.2010.02.002
* Ustrell V et al. PA200, a nuclear proteasome activator involved in DNA repair. EMBO J 21:3516-25 (2002) doi:10.1093/emboj/cdf333
